A compound

## Properties
  Formula: C21H30O3
  Exact mass: 330.2195
  Mol weight: 330.4611

## Reactions
  Progesterone + 2 Reduced [2Fe-2S] ferredoxin + Oxygen <=> this compound + 2 Oxidized [2Fe-2S] ferredoxin + H2O (R09587, EC 1.14.15.8)

This compound is 15beta-Hydroxyprogesterone.
KEGG compound C19726
Also called: 15beta-Hydroxypregn-4-ene-3,20-dione

## Cross-references
  CAS: 600-72-6
  PubChem: 135626193
